Reaction: NADH + H+ + Menadione <-> NAD+ + Menadiol (SABIO-RK)

Arthrobacter nicotinovorans: nicotine blue oxidoreductase (EC 1.1.1.328), nboR (Q93NF6). Source: An NAD(P)H-nicotine blue oxidoreductase is part of the nicotine regulon and may protect Arthrobacter nicotinovorans from oxidative stress during nicotine catabolism (PMID 17293530).
  - NADH + H+ + Menadione => Menadiol + NAD+; cofactor Riboflavin-5-phosphate
Bos taurus: prostaglandin-F synthase (EC 1.1.1.188), AKR1C3 (P52897). Source: Purification and characterization of prostaglandin F synthase from bovine liver (PMID 1605628).
  - H+ + Menadione + NADH => NAD+ + Menadiol; tissue liver; rate law Michaelis-Menten; pH 6.5, 37 °C; Km(NADH) 0.001 M, Vmax 2.717e-06 mol s^-1 g^-1, concentration(Menadione) 0.00025 M
Cavia porcellus: carbonyl reductase (NADPH) (EC 1.1.1.184). Source: Purification and characterization of a novel pyrazole-sensitive carbonyl reductase in guinea pig lung (PMID 6753749).
  - Menadione + NADH => Menadiol + NAD+; tissue lung; rate law Michaelis-Menten; pH 6, 25 °C; Vmax 0.0004108 katal g^-1, Km(Menadione) 0.000125 M, concentration(NADH) 8e-05 M
Escherichia coli: methylenetetrahydrofolate reductase [NAD(P)H] (EC 1.5.1.20), metF (P0AEZ1). Source: Methylenetetrahydrofolate reductase from Escherichia coli: elucidation of the kinetic mechanism by steady-state and rapid-reaction studies (PMID 11371181).
  - Menadione + H+ + NADH => NAD+ + Menadiol; cofactor FAD; rate law Ping Pong Bi Bi with substrate inhibition; recombinant; pH 7.2, 25 °C; kcat 55 ± 8.3 s^-1, Ki(NADH) 1.2e-05 ± 5e-06 M, concentration(FAD) 3.7e-05 M, Km(Menadione) 4e-06 ± 1e-06 M, Km(NADH) 6.6e-05 ± 1.6e-05 M, concentration(unknown compound) 1.67e-08 M, concentration(Menadione) 5e-06 to 0.00014 M, concentration(NADH) 5e-06 to 0.0003 M
Escherichia coli: methylenetetrahydrofolate reductase [NAD(P)H] (EC 1.5.1.20), metF (P0AEZ1). Source: Folate activation and catalysis in methylenetetrahydrofolate reductase from Escherichia coli: roles for aspartate 120 and glutamate 28 (PMID 11371182).
  - H+ + Menadione + NADH => Menadiol + NAD+; cofactor FAD
  - H+ + Menadione + NADH => NAD+ + Menadiol; cofactor FAD
  values for mutant Glu28Gln His-tag, pH 7.2, 25.0 °C: Km(NADH) 8e-05 M, kcat(NADH) 0.2 s^-1
  values for mutant Asp120Asn His-tag, pH 7.2, 25.0 °C: Km(Menadione) 4e-06 M, Km(NADH) 1.7e-05 M, kcat(Menadione) 54 s^-1, kcat(NADH) 54 s^-1
Homo sapiens: NAD(P)H dehydrogenase (quinone) (EC 1.6.5.2), NQO1 (P15559). Source: Catalytic properties of NAD(P)H:quinone oxidoreductase-2 (NQO2), a dihydronicotinamide riboside dependent oxidoreductase (PMID 9367528).
  - Menadione + NADH => Menadiol + NAD+; tissue liver; recombinant; pH 7.5, 25 °C; concentration(NADH) 0.0005 M, Km(Menadione) 2.7e-06 ± 3e-07 M, kcat/Km(Menadione) 1.167e+04 M^-1 s^-1, kcat 550 ± 16.67 s^-1
Leishmania major: NAD(P)H dehydrogenase (quinone) (EC 1.6.5.2), LMJF_36_6390 (Q4Q0B9). Source: Biochemical and genetic analysis of methylenetetrahydrofolate reductase in Leishmania metabolism and virulence (PMID 17032644).
  - Menadione + NADH + H+ => Menadiol + NAD+; tissue promastigote; recombinant; pH 7.2, 37 °C; kcat 52 ± 3 s^-1, kcat/Km(NADH) 9.8e+05 M^-1 s^-1, Km(NADH) 5.3e-05 ± 9e-06 M, concentration(Menadione) 0.00013 M
  - H+ + NADH + Menadione => NAD+ + Menadiol; tissue promastigote; recombinant; pH 7.2, 37 °C; concentration(Menadione) 0.00013 M, kcat 87 ± 5 s^-1, kcat/Km(NADH) 9.7e+05 M^-1 s^-1, Km(NADH) 9e-05 ± 1e-05 M
Mesocricetus auratus: carbonyl reductase (NADPH) (EC 1.1.1.184).
  - H+ + Menadione + NADH => NAD+ + Menadiol; rate law Michaelis-Menten; recombinant; pH 7, 25 °C; Km(Menadione) 5e-05 M, Vmax/Km(Menadione) 2.317 katal M^-1 g^-1, concentration(NADH) 0.0001 M, Vmax 0.0001158 katal g^-1
Mycobacterium tuberculosis: NAD(P)H dehydrogenase (quinone) (EC 1.6.5.2), lpdA (P9WHH7). Source: Rv3303c of Mycobacterium tuberculosis protects tubercle bacilli against oxidative stress in vivo and contributes to virulence in mice (PMID 17097323).
  - H+ + NADH + Menadione => NAD+ + Menadiol; recombinant; pH 7.5; Km(Menadione) 3.57e-05 M, Vmax 0.0003333 mol s^-1 g^-1, concentration(NADH) 0.0002 M, concentration(Menadione) 1e-05 to 0.0005 M, concentration(unknown compound) 0.004 mg/ml